MNXR182855: thiol:oxygen oxidoreductase

Reaction: H2O2 (MNXM732620) + R'C(R)S-S(R)CR' (MNXM736909) = O2 (MNXM735438) + 2 R'C(R)SH (MNXM737764)
Mass and charge balanced.
Compounds:
- H2O2 (MNXM732620; chebi:16240), H2O2, charge 0, SMILES [H]OO[H]
- R'C(R)S-S(R)CR' (MNXM736909; chebi:17412), C2H2S2*4, charge 0, SMILES [*]C([*])SSC([*])[*]
- O2 (MNXM735438; chebi:15379), O2, charge 0, SMILES O=O
- R'C(R)SH (MNXM737764; seedM:cpd11884), CH2S*2, charge 0, SMILES [*]C([*])([H])S[H]

The same reaction in each source database:
- ModelSEED rxn39257 (thiol:oxygen oxidoreductase): O2 + 2 R'C(R)SH = H2O2 + R'C(R)S-S(R)CR'
